Glycogen biosynthesis in Escherichia coli (strain SMS-3-5 / SECEC)

Class: Glycan biosynthesis

Member: Glycogen synthase, gene glgA (EcSMS35_3711), UniProt B1LI90, EC 2.4.1.21
  [(1->4)-alpha-D-glucosyl](n) + ADP-alpha-D-glucose = [(1->4)-alpha-D-glucosyl](n+1) + ADP + H(+) [RHEA:18189]
  Evidence for the pathway: by sequence model
Member: Glucose-1-phosphate adenylyltransferase, gene glgC (EcSMS35_3712), UniProt B1LI91, EC 2.7.7.27
  alpha-D-glucose 1-phosphate + ATP + H(+) = ADP-alpha-D-glucose + diphosphate [RHEA:12120]
  Regulation: Allosterically activated by fructose-1,6-bisphosphate (F16BP) and inhibited by AMP.
  Evidence for the pathway: by sequence model
